Organism: Plasmodium falciparum 3D7
Source: Malaria Parasite Metabolic Pathways (MPMP)

Roles in the map and the genes that fill them:
- Acid phosphatase (EC 3.1.3.2): PF3D7_1430300 (acid phosphatase, putative)
- FAD synthetase (EC 2.7.7.2): PF3D7_1015000 (FAD synthetase, putative)
- riboflavin kinase (EC 2.7.1.26): PF3D7_1359100 (riboflavin kinase, putative)

This is the pathway Riboflavin metabolism and Flavin-containing proteins

Category: Biochemistry > Cofactors & Other Substances
